MNXR184754: reaction in the MetaNetX namespace

Reaction: (11Z,14Z,17Z)-eicosatrienoyl-CoA + RH = an (11Z,14Z,17Z)-icosatrienoyl-containing glycerolipid + CoA
Not balanced or not checked.
Compounds:
- (11Z,14Z,17Z)-eicosatrienoyl-CoA (MNXM1363913; chebi:74328), C41H64N7O17P3S, charge -4, SMILES CC/C=C\C/C=C\C/C=C\CCCCCCCCCC(=O)SCCNC(=O)CCNC(=O)[C@H](O)C(C)(C)COP(=O)([O-])OP(=O)([O-])OC[C@H]1O[C@@H](N2C=NC3=C2N=CN=C3N)[C@H](O)[C@@H]1OP(=O)([O-])[O-]
- RH (MNXM730255; seedM:cpd11855), *, charge 0, SMILES [*]
- an (11Z,14Z,17Z)-icosatrienoyl-containing glycerolipid (MNXM146660; chebi:88253), C20H33O*, charge 0, SMILES [*]C(=O)CCCCCCCCC/C=C\C/C=C\C/C=C\CC
- CoA (MNXM727276; chebi:57287), C21H32N7O16P3S, charge -4, SMILES CC(C)(COP(=O)([O-])OP(=O)([O-])OC[C@H]1O[C@@H](N2C=NC3=C2N=CN=C3N)[C@H](O)[C@@H]1OP(=O)([O-])[O-])[C@@H](O)C(=O)NCCC(=O)NCCS

The same reaction in each source database:
- ModelSEED rxn42693: RH + (11Z,14Z,17Z)-icosa-11,14,17-trienoyl-CoA = CoA + (11Z,14Z,17Z)-icosatrienoyl-lipid
